Proposed signaling pathway involved in protectin D1 expression induced by Clostridium butyricum MIYAIRI 588 strain (CBM 588) against antibiotic-induced inflammation
Clostridium butyricum MIYAIRI 588-Induced Protectin D1 Has an Anti-inflammatory Effect on Antibiotic-Induced Intestinal Disorder. Tadashi Ariyoshi, et al. Front Microbiol. 2020;11:587725. PMC7661741, F8

Proposed signaling pathway involved in protectin D1 expression induced by Clostridium butyricum MIYAIRI 588 strain (CBM 588) against antibiotic-induced inflammation. CBM 588 stimulated poly-unsaturated fatty acid (PUFA) metabolism, and PUFAs served as ligands of G-protein-coupled receptor 120 (GPR120) on Th2 cells. It was speculated that the stimulated Th2 cells produced IL-4 and activated 15-LOX, resulting in the induction of protectin D1. In addition, protectin D1 induced anti-inflammatory cytokines to control antibiotic-induced gut inflammation through IL-10 upregulation. Solid arrows indicate the results of the present study.
